MFS transporter, UMF2 family, putative MFS family transporter protein
KEGG ortholog K08219
Symbol: UMF2

## Functional classification
  KEGG Orthology (KO) > Brite Hierarchies > Protein families: signaling and cellular processes > Transporters
  Transporters > Major facilitator superfamily (MFS) > Unknown transporters > Unknown major facilitator-2 (UMF2)

## Genes in model organisms
  Escherichia coli K-12 MG1655: ycaD

## Cross-references
  COG: COG0477
  TC: 2.A.1.26
